Causal activity model. Organism: Danio rerio.

1. activity of rasip1 [PMID 34383884]
   occurs in: intersegmental vessel [PMID 34383884]
   is causally upstream of or within step 2 (cell-cell junction organization) [PMID 34383884]
2. cell-cell junction organization
   occurs in: intersegmental vessel [PMID 34383884]
   is causally upstream of or within step 3 (sprouting angiogenesis) [PMID 34383884]
3. sprouting angiogenesis
   occurs in: intersegmental vessel [PMID 34383884]

Gene products: rasip1

Model: sprouting angiogenesis enabled by rasip1 Drer